Automatic matches of the figure's words to Homo sapiens gene names (unchecked): IFIT3, IFI27, STAT1, JAK1, TLR7, TYK2, DDX60, OAS2, CASP1

Caption: A Gene network crosstalk between selected DEGs (TYK2, STAT1 and TLR7) created with NetworkAnalyst software [44]. Predicted protein–protein interactions involved in the canonical IFNα/β pathway are colored in turquoise. Named proteins are those found disrupted as consequence of TYK2 deficiency; in turquoise appear those shared both by MZ and by FO B cells analyzed by RNA-seq (17 out of a total of 49) or by qPCR (JAK1); in black are those analyzed by cytometry (IFNAR1) or ELISA (IL6, IL10, TNF-α). B Proposed model of the orchestration of IFN-I and TLR7 signaling by TYK2 in splenic B cells. Left panel: Tyk2−/− cells in homeostasis showed down-regulation of IFN-I signaling pathway and low TLR7 expression. Middle panel: in WT cells, in the presence of IFN-I and TLR7L forward IFN-I signaling through IFNAR induces TLR7 expression which in turn, upon binding to its ligands induces IFN-I, Igs and cytokine secretion. Right panel: upon activation with IFN-I plus TLR7L, Tyk2−/− cells poorly induce TLR7, are unable to proliferate and differentiate like WT cells and secrete lower amounts of cytokines and antibodies. TLR7 is a target of the IFN-I pathway in splenic B cells
Paper: Tyrosine kinase 2 modulates splenic B cells through type I IFN and TLR7 signaling. Irene Bodega-Mayor, et al. Cell Mol Life Sci. 2024 Dec;81(1). PMC11058799, F7
Pathway figure: Gene network crosstalk between selected DEGs (TYK2, STAT1 and TLR7) created with NetworkAnalyst software [44]
